OPIOID
Organism: Homo sapiens
Source: CellChatDB complex, pathway

Members (8):
- OPRD1, OPRK1, OPRL1, OPRM1, PDYN, PENK, PNOC, POMC